MNXR133982: membrane alanyl aminopeptidase

Reaction: L-lysine (MNXM1364268) + Phe-(Gly)8 (MNXM168853) = Lys-Phe-(Gly)8 (MNXM168263) + H2O (WATER)
Not balanced or not checked.
EC numbers: 3.4.11.2 (membrane alanyl aminopeptidase)

The same reaction in each source database:
- SABIO-RK 9770: H2O + Lys-Phe-(Gly)8 = Lysine + Phe-(Gly)8
